NAD(+) biosynthesis in Frankia alni (strain DSM 45986 / CECT 9034 / ACN14a)

Class: Cofactor biosynthesis

Sub-pathway: deamido-NAD(+) from nicotinate D-ribonucleotide
Step 1 of 1: Probable nicotinate-nucleotide adenylyltransferase, gene nadD (FRAAL1936), UniProt Q0RPE7, EC 2.7.7.18
  nicotinate beta-D-ribonucleotide + ATP + H(+) = deamido-NAD(+) + diphosphate [RHEA:22860]
  Evidence for the pathway: by sequence model
